terminal O-glycans residues modification (via type 2 precursor disaccharide)

Source: MetaCyc pathway diagram

Processes:
1. UDP-α-D-galactose + an N-acetyl-β-D-glucosaminyl-R => a type 2 histo-blood group antigen precursor disaccharide + H+ + UDP
   catalysed by: β-1,4-galactosyltransferase 1 [membrane]; HP0826; β-1,4-galactosyltransferase 3 [membrane]; β-1,4-galactosyltransferase 2 [membrane]
2. UDP-N-acetyl-α-D-glucosamine + a type 2 histo-blood group antigen precursor disaccharide => an N-acetyl-β-D-glucosaminyl-(1,3)-β-D-galactosyl-(1,4)-N-acetyl-β-D-glucosaminyl-R + UDP + H+
   catalysed by: BGnT-1 [membrane]
3. UDP-α-D-galactose + an N-acetyl-β-D-glucosaminyl-(1,3)-β-D-galactosyl-(1,4)-N-acetyl-β-D-glucosaminyl-R => UDP + H+ + an i antigen
   catalysed by: β-1,4-galactosyltransferase 1 [membrane]
4. an i antigen + UDP-N-acetyl-α-D-glucosamine => UDP + a β-D-Gal-(1→4)-β-D-GlcNAc-(1→3)-[β-D-GlcNAc-(1→6)]-β-D-Gal-(1→4)-β-D-GlcNAc-R + H+
   catalysed by: β-1,3-galactosyl-O-glycosyl-glycoprotein β-1,6-N-acetylglucosaminyltransferase 3 [membrane]; IGnT [membrane]
5. UDP-α-D-galactose + a β-D-Gal-(1→4)-β-D-GlcNAc-(1→3)-[β-D-GlcNAc-(1→6)]-β-D-Gal-(1→4)-β-D-GlcNAc-R => UDP + an I antigen + H+
   catalysed by: β-1,4-galactosyltransferase 1 [membrane]
6. CMP-N-acetyl-β-neuraminate + a type 2 histo-blood group antigen precursor disaccharide => H+ + an N-acetyl-α-neuraminyl-(2→6)-β-D-galactosyl-(1→4)-N-acetyl-β-D-glucosaminyl-R + CMP
   catalysed by: β-galactoside α-2,6-sialyltransferase 1 [membrane]
7. a type 2 histo-blood group antigen precursor disaccharide + UDP-α-D-galactose => H+ + UDP + an α-D-galactosyl-(1,3)-β-D-galactosyl-(1,4)-N-acetyl-D-glucosaminyl-R
8. a type 2 histo-blood group antigen precursor disaccharide [Golgi lumen] + CMP-N-acetyl-β-neuraminate [Golgi lumen] => H+ [Golgi lumen] + CMP [Golgi lumen] + an N-acetyl-α-neuraminyl-(2→3)-β-D-galactosyl-(1→4)-N-acetyl-β-D-glucosaminyl-R [Golgi lumen]
   catalysed by: 02560; ST3N [membrane]; SAT-3 [membrane]

Identifier: PWY-7434
